Reaction: NADH (MNXM10) + H(+) (MNXM1) + dopaminechrome (MNXM744408) = leukoaminochrome (MNXM741777) + NAD(+) (MNXM8)
Mass and charge balanced.
Compounds:
- NADH (MNXM10; chebi:57945), C21H27N7O14P2, charge -2, SMILES NC(=O)C1=CN([C@@H]2O[C@H](COP(=O)([O-])OP(=O)([O-])OC[C@H]3O[C@@H](N4C=NC5=C4N=CN=C5N)[C@H](O)[C@@H]3O)[C@@H](O)[C@H]2O)C=CC1
- H(+) (MNXM1; mnx:PROTON), H, charge 1, SMILES [H+]
- dopaminechrome (MNXM744408; chebi:189002), C8H7NO2, charge 0, SMILES O=C1C=C2CCNC2=CC1=O
- leukoaminochrome (MNXM741777; chebi:74683), C8H9NO2, charge 0, SMILES OC1=CC2=C(C=C1O)NCC2
- NAD(+) (MNXM8; chebi:57540), C21H26N7O14P2, charge -1, SMILES NC(=O)C1=CC=C[N+]([C@@H]2O[C@H](COP(=O)([O-])OP(=O)([O-])OC[C@H]3O[C@@H](N4C=NC5=C4N=CN=C5N)[C@H](O)[C@@H]3O)[C@@H](O)[C@H]2O)=C1

The same reaction in each source database:
- BiGG: Nicotinamide adenine dinucleotide + Leukoaminochrome = H+ + Nicotinamide adenine dinucleotide - reduced + 2,3-Dihydro-1H-Indole-5,6-Dione
- VMH: h + Nicotinamide adenine dinucleotide - reduced + 2,3-Dihydro-1H-Indole-5,6-Dione => Nicotinamide adenine dinucleotide + leukoaminochrome

Names: Dt-Diaphorase: NAD Quinone Oxireductase

Source identifiers: BiGG NADQNOXR, VMH NADQNOXR
MetaNetX MNXR159754
